EC 2.8.2.35: dermatan 4-sulfotransferase

Other names: CHST14 protein; dermatan N-acetylgalactosamine 4-O-sulfotransferase; dermatan-specific N-acetylgalactosamine 4-O-sulfotransferase
Class: Transferases (EC 2.-.-.-) > Transferring sulfur-containing groups (EC 2.8.-.-) > Sulfotransferases (EC 2.8.2.-)
Reaction catalysed:
- dermatan + n 3'-phosphoadenylyl sulfate = dermatan 4'-sulfate + n adenosine 3',5'-bisphosphate + n H(+)
Rhea reactions: dermatan + n 3'-phosphoadenylyl sulfate = dermatan 4'-sulfate + n adenosine 3',5'-bisphosphate + n H(+) (RHEA:48052)
Comments:
- The sulfation takes place at the 4-position of N-acetylgalactosamine residues of dermatan.
- D4ST-1 shows a strong preference in vitro for sulfate transfer to IdoUAalpha(1,3)GalNAcbeta(1,4) that is flanked by GlcUAbeta(1,3)GalNAcbeta(1,4) as compared with IdoUAalpha(1,3)GalNAcbeta(1,4) flanked by IdoUAalpha(1,3)GalNAcbeta(1,4).

Swiss-Prot proteins (2 in 2 organisms):
- Homo sapiens (Human): CHST14 (Q8NCH0)
- Mus musculus (Mouse): Chst14 (Q80V53)
